Organism: Mus musculus
Source: TRRUST v2
Content: regulatory links found by sentence-based text mining and checked by hand

Activated targets (1):
- Col2a1 (collagen, type II, alpha 1): PMID 19828133

Transcription factor: Scx (scleraxis scleraxis bHLH transcription factor)
